N1,N12-Diacetylspermine (cpd02158) in ModelSEED biochemistry

formula C14H32N4O2, charge 2, mass 288.0; SMILES CC(=O)NCCC[NH2+]CCCC[NH2+]CCCNC(C)=O; InChIKey NPDTUDWGJMBVEP-UHFFFAOYSA-P

Synonyms: N(1),N(12)-diacetylspermine; N,N'-bis(3-acetamidopropyl)butane-1,4-diaminium

KEGG C03413; MetaCyc CPD-11268; ChEBI 58550; BiGG diasprm

Formed in:
- 2 Acetyl-CoA + Spermine <=> 2 CoA + 2 H+ + N1,N12-Diacetylspermine (rxn09949, EC 2.3.1.57)
- H2O [inside] + ATP [inside] + N1,N12-Diacetylspermine [outside] => ADP [inside] + Phosphate [inside] + H+ [inside] + N1,N12-Diacetylspermine [inside] (rxn18665, EC 3.6.3.31)
Consumed in:
- H2O + O2 + N1,N12-Diacetylspermine => H2O2 + N1-Acetylspermidine + 3-Acetamidopropanal (rxn20933, EC 1.5.3.13)